N-(2-methylpropyl)hydroxylamine (cpd32397) in ModelSEED biochemistry

formula C4H11NO, charge 0, mass 89.137; SMILES CC(C)CNO; InChIKey NDCGVLJXFQKXOF-UHFFFAOYSA-N

Synonyms: N-hydroxy-2-methylpropan-1-amine; N-(2-methylpropyl)-hydroxylamine; N-(isobutyl)hydroxylamine; N-hydroxyisobutylamine; N-isobutylhydroxylamine; isobutylhydroxylamine

MetaCyc CPD-14697; ChEBI 131928

Formed in:
- O2 + FADH2 + Isobutylamine => H2O + FAD + H+ + N-(2-methylpropyl)hydroxylamine (rxn41338, EC 1.14.14.30)
- O2 + FMNH2 + Isobutylamine => H2O + FMN + H+ + N-(2-methylpropyl)hydroxylamine (rxn42537)